A lipid-related gene of Caenorhabditis elegans (LIPID MAPS Proteome Database).

GO process: phosphatidylserine biosynthetic process (IEA)
Domains: Phosphatidyl serine synthase

Name of this entry: pssy-1, Protein PSSY-1 (Caenorhabditis elegans).